MNXR154442: 1-acylglycerol-3-phosphateO-acyl transferase1(C18:0,C18:1)

Reaction: Lysophosphatidic acid(plasmodium,C18:0) (MNXM1092557) + (9Z)-octadecenoyl-CoA (MNXM1364155) = Phosphatidic acid(plasmodium,C18:0,C18:1) (MNXM1093601) + CoA (MNXM727276)
Not balanced or not checked.
Compounds:
- Lysophosphatidic acid(plasmodium,C18:0) (MNXM1092557; biggM:alpa_pf_18_0)
- (9Z)-octadecenoyl-CoA (MNXM1364155; chebi:57387), C39H64N7O17P3S, charge -4, SMILES CCCCCCCC/C=C\CCCCCCCC(=O)SCCNC(=O)CCNC(=O)[C@H](O)C(C)(C)COP(=O)([O-])OP(=O)([O-])OC[C@H]1O[C@@H](N2C=NC3=C2N=CN=C3N)[C@H](O)[C@@H]1OP(=O)([O-])[O-]
- Phosphatidic acid(plasmodium,C18:0,C18:1) (MNXM1093601; biggM:pa_pf_18_0_18_1)
- CoA (MNXM727276; chebi:57287), C21H32N7O16P3S, charge -4, SMILES CC(C)(COP(=O)([O-])OP(=O)([O-])OC[C@H]1O[C@@H](N2C=NC3=C2N=CN=C3N)[C@H](O)[C@@H]1OP(=O)([O-])[O-])[C@@H](O)C(=O)NCCC(=O)NCCS

The same reaction in each source database:
- BiGG AGPAT1_18_0_18_4 (1-acylglycerol-3-phosphateO-acyl transferase1(C18:0,C18:1)): Coenzyme A + Phosphatidic acid(plasmodium,C18:0,C18:1) = Octadecenoyl-CoA (n-C18:1CoA) + Lysophosphatidic acid(plasmodium,C18:0)
